Tamalin-mGluR1a-cytohesin complex
Rattus norvegicus, CORUM

The authors suggest that the PDZ domain-containing proteins like tamalin may play a key role in connecting glutamate receptors to small GTP-binding proteins that regulate intracellular protein transport and synaptic organization.

Functions: intracellular protein transport; protein targeting; protein transport; glutamate receptor signaling pathway
Cell line: brain
Purification: coimmunoprecipitation
Reference: PMID 11850456

Subunits (3):
- Tamalin (trafficking regulator and scaffold protein tamalin): General receptor for phosphoinositides 1-associated scaffold protein
- Grm1 (glutamate metabotropic receptor 1): Metabotropic glutamate receptor 1 
- Cyth2 (cytohesin 2): Cytohesin-2
